two-component system, OmpR family, response regulator QseB
KEGG ortholog K07666
Symbol: qseB

Pathways:
  Two-component system (map02020)
  Quorum sensing (map02024)

Functional classification:
  KEGG Orthology (KO) > Brite Hierarchies > Protein families: signaling and cellular processes > Two-component system
  Two-component system > OmpR family > QseC-QseB (quorum sensing)

Genes in model organisms:
  Escherichia coli K-12 MG1655: qseB
  Pseudomonas aeruginosa PAO1: PA2479, pmrA

Cross-references:
  COG: COG0745
  GO: 0000156

References:
  Sperandio V et al. Quorum sensing Escherichia coli regulators B and C (QseBC): a novel two-component regulatory system involved in the regulation of flagella and motility by quorum sensing in E. coli. Mol Microbiol 43:809-21 (2002) doi:10.1046/j.1365-2958.2002.02803.x
